Pathway figure: Oligodendrocyte Precursor Cells Support Blood-Brain Barrier Integrity via TGFB Signaling
Paper: Oligodendrocyte Precursor Cells Support Blood-Brain Barrier Integrity via TGF-β Signaling. Ji Hae Seo, et al. PLoS One. 2014;9(7):e103174. PMC4117639, F7
Automatic matches of the figure's words to Homo sapiens gene names (unchecked): MAP2K2, TGFB1, MAPK3, MAP2K1, TGFB3, TGFB2, MAPK1

Caption: Trophic coupling between OPCs and cerebral endothelium may play an important role in the BBB function. TGF-β1 may mediate the cell-cell interaction; i.e. OPCs secrete TGF-β1, which then binds to its receptor, followed by activating MEK/ERK pathway to increase the BBB tightness.
